Organism: Homo sapiens
Source: TCDB, family

Members (11):
1. SLC30A1, SLC30A10, SLC30A2, SLC30A3, SLC30A4, SLC30A5, SLC30A6, SLC30A7, SLC30A8, SLC30A9, TMEM163

Category: Cation Diffusion Facilitator (CDF)